4'-methoxyflavone
organism not stated, Comparative Toxicogenomics Database, MeSH C487850

4'-methoxyflavone results in decreased activity of protein:
- CYP1A1, CYP1A2 (PMID 19563207)
